Programming and reprogramming neural cells by (endo-) cannabinoids: from physiological rules to emerging therapies
Programming and reprogramming neural cells by (endo-) cannabinoids: from physiological rules to emerging therapies. Mauro Maccarrone, et al. Nat Rev Neurosci. ;15(12):786-801. PMC4765324, F5

(a) In neural progenitors, agonist binding to cannabinoid receptors couples to the PI3K/Akt/mTORC1 pathway via Gi proteins. Trans-activated (by phosphorylation) receptor tyrosine kinases (Trks) might produce signal amplification by also using mTORC1 as a molecular effector. Akt can elicit cell growth and survival effects (thus being mitogenic) either by inhibiting glycogen synthase kinase 3β (GSK-3β) and activating β-catenin or by activating mTORC1, which leads to p27 inhibition and Pax6 phosphorylation and expressional up-regulation.(b) In glioma cells, cannabinoids trigger ER stress by engaging (at least) two mechanisms: cannabinoid receptors stimulate de novo synthesis of ceramide in the ER via Gi-dependent and perhaps also Gi-independent mechanisms,; and TRPV1 receptors on the ER, which mediate Ca2+ release from this organelle to the cytoplasm and, conceivably, deplete ER Ca2+ stores. Ceramide accumulation and Ca2+ depletion in the ER converge at the phosphorylation (that is, inhibition) of eIF2α and the induction of ATF-4, which, in turn, triggers cell death by two signaling cascades: up-regulation of TRIB-3 expression, leading to the inhibition of the AKT-mTORC1 axis; and up-regulation of ATF-3 expression.

Automatic matches of the figure's words to Homo sapiens gene names (unchecked): NGF, CTNNB1, PAX6, TRPV1, ATF4, TRIB3, ATF3
Automatic matches of the figure's words to Mus musculus gene names (unchecked): Ngf, ras, Ctnnb1, Pax6, Trpv1, Atf4, Trib3, Atf3
